Category: MFS;SLC;SLC2
Organism: Homo sapiens
Source: Almen2009, classes

Members (10):
1. SLC2A10, SLC2A12, SLC2A14, SLC2A2, SLC2A4, SLC2A5, SLC2A6, SLC2A7, SLC2A8, SLC2A9